Type: natural product

Targets:
1. protein phosphatase 1 catalytic subunit alpha [PPP1CA] (inhibitor, inhibition; pIC50 9.0; human; PMID 11814804)
2. protein phosphatase 2 catalytic subunit alpha [PPP2CA] (inhibitor, inhibition; pIC50 8.7; human; PMID 11814804)

Ligand: calyculin A